A KEGG ortholog group

## Functional classification
- KEGG Orthology (KO) > Not Included in Pathway or Brite > Unclassified: genetic information processing > Viral proteins

This ortholog is Drexlerviridae head maturation protease.
KEGG ortholog K27769
